One subsystem of Curated model of A. baumannii AB5075 (BioModels MODEL2406250009), a genome-scale metabolic model of Acinetobacter baumannii AB5075: 14 reactions and 17 genes.
The model assigns no subsystems; reactions are grouped by the KEGG pathway of their KEGG reaction, so a group may be only a fragment of its pathway.

1. 3-hydroxyacyl-CoA dehydratase (3-hydroxyisobutyryl-CoA) (mitochondria), EC 4.2.1.17
   H2O + 2-Methylprop-2-enoyl-CoA → (S)-3-Hydroxyisobutyryl-CoA  (cytosol)

2. 2 Methylprop 2 enoyl CoA  2 Methylbut 2 enoyl CoA, EC 4.2.1.17
   H2O + Trans-2-Methylbut-2-enoyl-CoA ⇌ (S)-3-Hydroxy-2-methylbutyryl-CoA  (cytosol)
   Genes: ABUW_3307

3. 3 hydroxyacyl CoA dehydrogenase  2 Methylacetoacetyl CoA, EC 1.1.1.35, 1.1.1.178
   Nicotinamide adenine dinucleotide + (S)-3-Hydroxy-2-methylbutyryl-CoA ⇌ H+ + Nicotinamide adenine dinucleotide - reduced + 2-Methyl-3-acetoacetyl-CoA  (cytosol)

4. 2-Methylacetyl-CoA thiolase, EC 2.3.1.9, 2.3.1.16
   Coenzyme A + 2-Methyl-3-acetoacetyl-CoA → Acetyl-CoA + Propanoyl-CoA  (cytosol)

5. Acetyl-CoA C-acetyltransferase, EC 2.3.1.9
   2 Acetyl-CoA ⇌ Acetoacetyl-CoA + Coenzyme A  (cytosol)
   Genes: ABUW_1872 or ABUW_0647 or ABUW_0638 or ABUW_1674 or ABUW_3573

6. 3-ketoacyl-CoA thiolase, EC 2.3.1.9
   Acetoacetyl-CoA + Coenzyme A → 2 Acetyl-CoA  (cytosol)
   Genes: ABUW_1674 or ABUW_0647 or ABUW_3573

7. Propionyl-CoA carboxylase, EC 6.4.1.3
   ATP + Bicarbonate + Propanoyl-CoA → ADP + H+ + (S)-Methylmalonyl-CoA + Phosphate  (cytosol)
   Genes: ABUW_2453 or ABUW_0486 or (ABUW_0486 and ABUW_2603)

8. Methylmalonyl-CoA epimerase, EC 5.1.99.1
   (R)-Methylmalonyl-CoA ⇌ (S)-Methylmalonyl-CoA  (cytosol)
   Genes: ABUW_0640

9. Methylmalonyl-CoA mutase, EC 5.4.99.2
   Succinyl-CoA → (R)-Methylmalonyl-CoA  (cytosol)
   Genes: ABUW_3213

10. (S)-Methylmalonate semialdehyde:NAD+ oxidoreductase (CoA-propanoylating), EC 1.2.1.27
   Coenzyme A + Nicotinamide adenine dinucleotide + (S)-Methylmalonate semialdehyde → CO2 + Nicotinamide adenine dinucleotide - reduced + Propanoyl-CoA  (cytosol)
   Genes: ABUW_1464 or ABUW_3783

11. 3-oxoacid CoA-transferase (Succinyl-CoA: acetoacetate), EC 2.8.3.5
   Acetoacetate + Succinyl-CoA → Acetoacetyl-CoA + Succinate  (cytosol)
   Genes: ABUW_2097 or (ABUW_2096 and ABUW_2097)

12. Isoleucine transaminase, EC 2.6.1.42
   2-Oxoglutarate + L-Isoleucine ⇌ (S)-3-Methyl-2-oxopentanoate + L-Glutamate  (cytosol)
   Genes: ABUW_0587

13. Leucine transaminase (irreversible), EC 2.6.1.67, 2.6.1.42, 2.6.1.6
   4-Methyl-2-oxopentanoate + L-Glutamate → 2-Oxoglutarate + L-Leucine  (cytosol)
   Genes: ABUW_0587 or ABUW_3810

14. Valine transaminase, EC 2.6.1.6, 2.6.1.42
   2-Oxoglutarate + L-Valine ⇌ 3-Methyl-2-oxobutanoate + L-Glutamate  (cytosol)
   Genes: ABUW_0587

Subsystem: Valine, leucine and isoleucine degradation